2-Methylcitrate (Saccharomyces cerevisiae): relations recorded in KEGG
The pairs below are inferred automatically from reactions and complexes. Any citations are for those, not for the pair itself.

2-Methylcitrate is used to produce (Z)-but-2-ene-1,2,3-tricarboxylic acid.